Spa17: innate immunity interactions
Curated in InnateDB. Organism: Mus musculus.

Spa17 interacts with Tal1 (physical association; Spa17 dna). chromatin immunoprecipitation assay, hematopoietic progenitor cell, hematopoietic cell line, PMID 19346495